Caption: (a) The network formed by differentially expressed miRNAs in CXCR6-negative cells before the overshoot (3 days after sorting) and pathways identified to be significantly targeted by those miRNAs. (b) The same network as in a) restricted to Wnt and PI3K signalling pathways. (c) The network formed by differentially expressed miRNAs in CXCR6-negative cells at the overshoot (10 days after sorting) and pathways identified to be significantly targeted by those miRNAs. (d) The same network as in (c) restricted to Wnt and PI3K signalling pathways. For all panels the miRNAs are shown in red when they increase and in blue when they decrease; the arrows are red when they induce an increase of the targeted pathway and in blue when they induce a decrease.
Paper: Overshoot during phenotypic switching of cancer cell populations. Alessandro L. Sellerio, et al. Sci Rep. 2015;5:15464. PMC4616026, F4
Pathway figure: Overshoot during phenotypic switching of cancer cell populations
